PLA2G12B (Homo sapiens): relations recorded in KEGG
These relations were computed from reaction records, so a cited paper may support only one of the underlying steps.

PLA2G12B catalyses a step that follows the step catalysed by ACAA1; ACOT12; ACOT4; AWAT2; CPT1A; CPT1B; CPT1C; CPT2; DLAT; ELOVL6; GCAT; GNPNAT1; LRAT; PIGG; SOAT1.
PLA2G12B catalyses a step that precedes the step catalysed by AACS; AASDHPPT; ACAA1; ACER3; ALDH3A1; ALDH3A2; AWAT2; CPT1A; CPT1B; CPT1C; CPT2; DLAT; ELOVL6; GCAT; LRAT; SOAT1.